A biochemical reaction

## Equation
2 GDP-mannose + Bis(myo-inositol) 1,3'-phosphate <=> 2 GDP + 2-O-(beta-D-Mannosyl-(1->2)-beta-D-mannosyl)-bis(myo-inositol) 1,3'-phosphate

## Compounds
  GDP (C00035, C10H15N5O11P2)
  GDP-mannose (C00096, C16H25N5O16P2)
  Bis(myo-inositol) 1,3'-phosphate (C22088, C12H23O14P)
  2-O-(beta-D-Mannosyl-(1->2)-beta-D-mannosyl)-bis(myo-inositol) 1,3'-phosphate (C22089, C24H43O24P)

## Substrate-product pairs
  Bis(myo-inositol) 1,3'-phosphate / 2-O-(beta-D-Mannosyl-(1->2)-beta-D-mannosyl)-bis(myo-inositol) 1,3'-phosphate (RC00049)

Name of this reaction: GDP-alpha-D-mannose:bis(myo-inositol)-1,3'-phosphate 2-beta-D-mannosyltransferase
KEGG reaction R12338

## Enzymes
  GDP-mannose:di-myo-inositol-1,3'-phosphate beta-1,2-mannosyltransferase (EC 2.4.1.361)

## Orthologs
  GDP-mannose:di-myo-inositol-1,3'-phosphate beta-1,2-mannosyltransferase (K23395)

## Comment
  two-step reaction (see R12339+R12340)
